# The Uncharacterized Prokaryotic Protein of 4 TMSs (UPP4) Family (TC 9.B.291)

Transporter Classification Database family. Class 9: Incompletely Characterized Transport Systems; subclass 9.B: Putative transport proteins. Superfamily: CAAX Superfamily. 5 transport systems.

9.B.291.1.1  Uncharacterized protein of 208 aas and 4 TMSs.
  Example: UP of Lokiarchaeum sp. GC14_75
  Protein: KKK40169 - KKK40169.1 hypothetical protein Lokiarch_53630 - Lokiarchaeum sp. GC14_75 - 4 TMS

9.B.291.1.2  Uncharacterized protein of 260 aas and 4 TMSs.
  Example: UP of Candidatus Nitrososphaera gargensis
  Protein: AFU60436.1 - hypothetical protein Ngar_c35230 - Candidatus Nitrososphaera gargensis Ga9.2 - 4 TMS

9.B.291.1.3  Uncharacterized protein of 125 aas and 3 TMSs (may be N-terminally truncated).
  Example: UP of Candidatus Pacearchaeota archaeon (groundwater metagenome)
  Protein: OIO39859.1 - hypothetical protein AUJ61_03255 - Candidatus Pacearchaeota archaeon CG1_02_30_18 - 3 TMS

9.B.291.2.1  Uncharacterized protein of 168 aas and 2 N-terminal TMSs
  Example: UP of Mesotoga infera
  Protein: SSC11890.1 - conserved protein of unknown function - Mesotoga infera - 2 TMS

9.B.291.2.2  Zinc ribbon domain-containing protein of 165 aas and 2 TMSs. TMSs 1 and 2 are homologous to TMSs 3 and 4 in TC# 9.B.291.1.1.
  Example: UP of Kosmotoga olearia
  Protein: WP_015869087 - WP_015869087.1 zinc ribbon domain-containing protein - Kosmotoga olearia - 2 TMS